Cc2d1b (MGI:MGI:2443076)
GO-CAM causal activity model. Organism: Mus musculus.

Annotated activities:
- Cc2d1b has DNA-binding transcription repressor activity, RNA polymerase II-specific; input Htr1a [PMID 21155902]
- Cc2d1b has RNA polymerase II cis-regulatory region sequence-specific DNA binding; input Htr1a [PMID 21155902]
- Cc2d1b acts causally upstream of or within negative regulation of transcription by RNA polymerase II (input Htr1a) [PMID 21155902]
Other statements:
- Cc2d1b (located in nucleus) [GO_REF:0000008]